Organism: Arabidopsis thaliana
Source: ATRM (Arabidopsis Transcriptional Regulatory Map)

Activated targets (2):
- FT (AT1G65480), PEBP (phosphatidylethanolamine-binding protein) family protein: PMID 19175767, 12676326
- FT1 (AT2G03220), fucosyltransferase 1: PMID 18359843, 19304997

Repressed targets (2):
- VRN2 (AT4G16845), VEFS-Box of polycomb protein: PMID 19175767, 16055679, 19304997, 16500994
- FLC (AT5G10140), K-box region and MADS-box transcription factor family protein: PMID 16236152, 16507079, 19255487, 20409274, 17980595, 10716723

Regulon: VRN1 regulon
Regulator gene: AT3G18990, AP2/B3-like transcriptional factor family protein
